Automatic matches of the figure's words to Homo sapiens gene names (unchecked): SIRT1, PRKAA1, PRKAA2, PRKAB1, PRKAB2, PRKAG1, PRKAG2, PRKAG3, TP53, TP63, TP73, IKBKG, IKBKB, CHUK, IKBKE, TBK1, PPARGC1A, CD40, ARHGEF7, ASCC1, H3P40, NFKB1, IL6, TNF, IL1A, IL1B

Caption: Regulation of NF-κB signaling by AMPK and its downstream effectors in chronic low-grade inflammation. In chronic low-grade inflammation, upon stimulation by inflammatory cytokines, the IKK complex phosphorylates IκBα, leading to its ubiquitination and proteasomal degradation. Oxidative stress further exacerbates this degradation by phosphorylating IκBα, resulting in the release of NF-κB family members (RelA/p50), which translocate to the nucleus and activate the transcription of target proinflammatory genes. In contrast, under conditions of energy stress, AMPK inhibits this pathway through several mechanisms: directly phosphorylating IKKβ and indirectly activating SIRT1, PGC-1α, and p53. SIRT1 deacetylates the RelA (p65) subunit of NF-κB, while PGC-1α physically blocks its binding to DNA. Additionally, p53 indirectly inhibits IKKβ by suppressing glycolytic activity, which is linked to reduced IKKβ phosphorylation and activity. When glycolysis is downregulated, the O-glycosylation of IKKβ (which normally enhances its activity) is reduced, leading to a decrease in IKKβ’s ability to phosphorylate IκBα, thereby reducing NF-κB activity. IκB kinase, IKK; Nuclear Factor kappa-light-chain-enhancer of activated B Cells, NF-κB; Silent Information Regulator 1, SIRT1; Peroxisome proliferator-activated receptor Gamma Coactivator 1, PGC-1
Paper: New Insights into AMPK, as a Potential Therapeutic Target in Metabolic Dysfunction-Associated Steatotic Liver Disease and Hepatic Fibrosis. Haeun An, et al. Biomol Ther (Seoul). 2025 Jan 1;33(1). PMC11704404, F3
Pathway figure: NFKB signaling by AMPK and its downstream effectors in chronic low-grade inflammation
